Relations of Homo sapiens USP11 in PhosphoSitePlus, through Pathway Commons

USP11 has its phosphorylation controlled by MAPK1 [PMID 18669648, 19664995, 21712546, 22424773, 23749302, 24275569 and 5 more]; MAPK3 [PMID 18669648, 19664995, 21712546, 22424773, 23749302, 24275569 and 5 more].